Mitochondrial oxidative phosphorylation (OXPHOS) enzymatic machinery and key metabolic pathways
Clinical Insights into Mitochondrial Neurodevelopmental and Neurodegenerative Disorders: Their Biosignatures from Mass Spectrometry-Based Metabolomics. Haorong Li, et al. Metabolites. 2021 Apr;11(4):233. PMC8070181, F1

The mitochondrial oxidative phosphorylation (OXPHOS) enzymatic machinery and key metabolic pathways. The mitochondrion is illustrated with its outer mitochondrial membrane, inner mitochondrial membrane, and mitochondrial matrix (yellow) along with the tricarboxylic acid (TCA) cycle and the fatty acid beta-oxidation with their functional link via acetyl-CoA. The reducing agents, NADH and FADH2, produced by the tricarboxylic acid (TCA) cycle and fatty acid beta-oxidation, are indicated along with their two points of entry in the OXPHOS pathway. Magnification of the OXPHOS enzymatic machinery with electrons transfer via the two-electron carriers, coenzyme Q10 (Q) and cytochrome c (c), is shown below. The electron donor, succinate, a product of the TCA cycle, is also indicated acting at the level of complex II. Finally, protons translocated from complexes I, III, and IV into the intermembrane space (orange) are shown along with protons being transferred back into the mitochondrial matrix via complex V, resulting in ATP synthesis from ADP and inorganic phosphate (Pi).
